SPOP (speckle-type POZ protein)
Signalling relations curated in SPIKE. Organism: Homo sapiens.

- Interacts with: KPNA6 (Y2H) [PMID 17145710, 17353931]; GDI1 (Y2H) [PMID 17145710, 17353931]; SIRT2 (Y2H) [PMID 17145710, 17353931]; PIP5K1B (Y2H) [PMID 17145710, 17353931]; DDIT3 (IP) [PMID 16189514]; MYD88 (IP) [PMID 16189514]; RTN3 (IP) [PMID 16189514]; RXRB (IP) [PMID 16189514]; MACROH2A1 (IP) [PMID 16713569]; DOK2 (Y2H) [PMID 17145710, 17353931]; ZBTB16 (IP) [PMID 16189514]; DPPA2 (IP) [PMID 16189514]